Drug: Mefenorex hydrochloride (USAN)
KEGG drug D04893

## Properties
* Formula: C12H18ClN. HCl
* Exact mass: 247.0895
* Mol weight: 248.19

## Efficacy
* Appetite suppressant

## Class
* Gastrointestinal agent
* DG01705  Anoretic
* DG01704  Phenethylamine anorexic

## Classification
* Anatomical Therapeutic Chemical (ATC) classification > A ALIMENTARY TRACT AND METABOLISM > A08 ANTIOBESITY PREPARATIONS, EXCL. DIET PRODUCTS > A08A ANTIOBESITY PREPARATIONS, EXCL. DIET PRODUCTS > A08AA Centrally acting antiobesity products > A08AA09 Mefenorex
* Drug groups > Gastrointestinal agent > DG01705  Anoretic > DG01704  Phenethylamine anorexic > DG00107  Mefenorex

## Comment
* ATC code: A08AA09
* Chemical structure group: DG00107

## Cross-references
* CAS: 5586-87-8
* PubChem: 47206657
* LigandBox: D04893
* J-GLOBAL: J349.743G
